Ligand: Phosphate
Organism: Mus musculus

Receptors in cell-cell communication lists:
- Slc20a2 (Sodium-dependent phosphate transporter 2): listed by MEBOCOST; metabolite transporter; PMID 30721528